Pathway: L-threonine biosynthesis
Organism: Paraburkholderia phymatum (strain DSM 17167 / CIP 108236 / LMG 21445 / STM815) (Burkholderia phymatum)

Class: Amino-acid biosynthesis

Sub-pathway: L-threonine from L-aspartate
Step 4 of 5: Homoserine kinase, gene thrB (Bphy_4412), UniProt B2JQI5, EC 2.7.1.39
  L-homoserine + ATP = O-phospho-L-homoserine + ADP + H(+) [RHEA:13985]
  Evidence for the pathway: by sequence model
